Ortholog: protein melted
KEGG ortholog K24027
Symbol: VEPH1, MELT

[Functional classification]
KEGG Orthology (KO) > Brite Hierarchies > Protein families: signaling and cellular processes > Domain-containing proteins not elsewhere classified
Domain-containing proteins not elsewhere classified > Pleckstrin homology (PH) domain-containing proteins > Other PH domain-containing proteins

[Genes in model organisms]
Homo sapiens (human): VEPH1
Mus musculus (house mouse): Veph1
Drosophila melanogaster (fruit fly): melt
Caenorhabditis elegans (nematode): K10B4.3
Rattus norvegicus (rat): Veph1
Danio rerio (zebrafish): veph1

[References]
Prokopenko SN et al. Mutations affecting the development of the peripheral nervous system in Drosophila: a molecular screen for novel proteins. Genetics 156:1691-715 (2000) PMID:11102367
Shathasivam P et al. Human ortholog of Drosophila Melted impedes SMAD2 release from TGF-beta receptor I to inhibit TGF-beta signaling. Proc Natl Acad Sci U S A 112:E3000-9 (2015) PMID:26039994
